Reaction: (9Z,12Z)-octadecadienoate (MNXM1108069) + sn-glycerol 3-phosphocholine (MNXM1369256) = Lysophosphatidylcholine (homo sapiens, C18:2) (MNXM146584) + H2O (WATER)
Not balanced or not checked.
Compounds:
- (9Z,12Z)-octadecadienoate (MNXM1108069; chebi:30245), C18H31O2, charge -1, SMILES CCCCC/C=C\C/C=C\CCCCCCCC(=O)[O-]
- sn-glycerol 3-phosphocholine (MNXM1369256; chebi:16870), C8H20NO6P, charge 0, SMILES C[N+](C)(C)CCOP(=O)([O-])OC[C@H](O)CO
- Lysophosphatidylcholine (homo sapiens, C18:2) (MNXM146584; biggM:lpchol_hs_18_2)
- H2O (WATER; mnx:WATER), H2O, charge 0, SMILES [H]O[H]

The same reaction in each source database:
- BiGG: Sn-Glycero-3-phosphocholine + H+ + Linoleic acid (all cis C18:2) n-6 = H2O H2O + Lysophosphatidylcholine (homo sapiens, C18:2)

Names: Lysophospholipase (C18:w)

Source identifiers: BiGG LPASE_18_2
MetaNetX MNXR101126
